ZDB-PUB-190113-21 cardiac valve morphogenesis
Organism: Danio rerio
Type: Gene Ontology causal activity model
Gene products: itgb1a, vcla

Activities:
1. activity of vcla [mutant phenotype: PMID 30635353]
   is causally upstream of or within atrioventricular valve morphogenesis [mutant phenotype: PMID 30635353]

2. activity of itgb1a [mutant phenotype: PMID 30635353]
   is causally upstream of or within atrioventricular valve morphogenesis [mutant phenotype: PMID 30635353]